Pathway figure: Disparate roles of retinoid acid signaling molecules in kidney disease
Paper: Disparate roles of retinoid acid signaling molecules in kidney disease. Anqun Chen, et al. Am J Physiol Renal Physiol. 2021 May 1;320(5):F683-F692. PMC8174805, F1
Possible Homo sapiens genes, matched automatically to the figure's text: LRAT, STRA6, FABP5

Caption: Retinoic acid (RA) metabolism and signaling. A: vitamin A obtained from diet is metabolized into β-carotene, which is absorbed by intestinal epithelial cells and esterified into retinyl esters by the enzyme lecithin retinol acyltransferase (LRAT). B: retinyl esters are carried together with chylomicrons in the bloodstream; they are then captured by hepatocytes and hydrolyzed into retinol. C: retinol binds to retinol-binding protein (RBP) in the bloodstream and transported into the cytosol via the stimulated by retinoic acid 6 (STRA6) receptor. D: in the cytosol, RA is generated from retinol by two sequential reactions. Retinol is first oxidized into retinal by alcohol dehydrogenase (ADH) and then retinal is oxidized by the enzyme retinal dehydrogenase (RALDH) to generate RA. E: the function of RA depends on the type of RBP that RA binds. If the fatty acid-binding protein 5 (FABP5)/cellular retinol-binding protein II (CRABPII) ratio is low, RA binds mostly to CRABPII, which delivers it to the retinoic acid receptor (RAR)/retinoid X receptor (RXR) complex to regulate the transcription of target genes (proapoptotic genes) by binding to retinoic acid-responsive element (RAREs). When the FABP5-to-CRABPII ratio is high, all-trans-retinoic acid (ATRA) binds mostly to FABP5, which targets RA to other receptors, such as peroxisome proliferator-activated receptor-β/δ, activating mostly survival genes. F: the retinol-RBP4 complex is filtered by the kidneys and is reabsorbed in proximal tubule cells by the megalin-mediated pathway. CYP, cytochrome P-450. PPAR, peroxisome proliferator-activated receptor.
